Organism: Homo sapiens
Source: PhosphoSitePlus regulatory sites

Modified sites with a known effect (8):
- S283 phosphorylation: CASVRRAsSADDIEA | function: activity, induced; molecular association, regulation; activity, inhibited | process: signaling pathway regulation | protein binding: 14-3-3 eta (induced) | PMID 10488078; 10837251; 11953308
- S284 phosphorylation: ASVRRASsADDIEAM | function: activity, inhibited | note: reduces Kv11.1 mediated currents | PMID 29949809
- Y475 phosphorylation: LINFRTTyVNANEEV | domain Ion_trans | function: activity, induced | PMID 18617000
- Y611 phosphorylation: GPSIKDKyVTALYFT | domain Ion_trans | function: activity, induced | PMID 18617000
- S890 phosphorylation: RQRKRKLsFRRRTDK | function: activity, induced; protein stabilization; intracellular localization; activity, inhibited | process: signaling pathway regulation | PMID 10488078; 10837251; 22653970
- T895 phosphorylation: KLSFRRRtDKDTEQP | function: activity, inhibited | process: signaling pathway regulation | PMID 10488078; 10837251; 18791070
- T897 phosphorylation: SFRRRTDtDTEQPGE | function: activity, inhibited | note: reduces basal channel current  amplitude | PMID 18791070
- S1137 phosphorylation: EGPTRRLsLPGQLGA | function: activity, induced; molecular association, regulation; activity, inhibited | process: signaling pathway regulation | protein binding: 14-3-3 eta (induced) | PMID 10488078; 10837251; 11953308

Protein: KCNH2 (potassium voltage-gated channel subfamily H member 2)
Protein type: Channel, potassium; Membrane protein, integral; Membrane protein, multi-pass; Motility/polarity/chemotaxis
UniProt: Q12809
